Schematic of 13C labeling of amino acids from [1,6-13C2]glucose
Energetics of Excitatory and Inhibitory Neurotransmission in Aluminum Chloride Model of Alzheimer’s Disease: Reversal of Behavioral and Metabolic Deficits by Rasa Sindoor. Kamal Saba, et al. Front Mol Neurosci. 2017;10:323. PMC5651029, F1

Schematic of 13C labeling of amino acids from [1,6-13C2]glucose. Metabolism of [1,6-13C2]glucose via glutamatergic and GABAergic TCA cycles labels [4-13C]glutamate, which is decarboxylated to [2-13C]GABA by GAD enzyme present specifically in GABAergic neurons. Labeling of [4-13C]glutamine occurs from [4-13C]glutamate and [2-13C]GABA via glutamate–glutamine and GABA–glutamine cycle. Further metabolism of [4-13C]glutamate and [2-13C]GABA in the corresponding TCA cycle incorporates label into [2-13C]/[3-13C]glutamate and [3-13C]/[4-13C]GABA, respectively. [3-13C]Pyruvate, the glycolytic product of [1,6-13C2]glucose is also metabolized by pyruvate carboxylase pathway (PC), and incorporates label into [2-13C]glutamine, [2-13C]glutamate, and [4-13C]GABA. For the simplicity, 13C labeling of amino acids from [1,6-13C2]glucose via the first turn of TCA cycle is depicted. Abbreviations used are: αKG, α-ketoglutarate; OAA, oxaloacetate; Asp, aspartate; GABA, γ-aminobutyric acid; Glu, glutamate; Gln, glutamine; Vcyc(GABA-Gln), GABA–glutamine cycling flux; Vcyc(Glu-Gln), glutamate–glutamine cycling flux; Vgad, glutamate decarboxylase flux; Vgln, glutamine synthesis rate; Vpc, pyruvate carboxylase flux; Vshunt, flux of GABA shunt; Vtca(A), Astroglial TCA cycle flux; Vtca(GABA), GABAergic TCA cycle flux; Vtca(Glu), glutamatergic TCA cycle flux; Vx, exchange rate between α-ketoglutarate and glutamate. ∗Represents the position of 13C carbon.
